dTDP + GTP = dTTP + GDP
Rhea reaction RHEA:79867

Left side:
- dTDP [dTDP(3−)]: CHEBI:58369; formula C10H13N2O11P2, charge -3; SMILES Cc1cn([C@H]2C[C@H](O)[C@@H](COP(=O)([O-])OP(=O)([O-])[O-])O2)c(=O)[nH]c1=O
- GTP [GTP(4−)]: CHEBI:37565; formula C10H12N5O14P3, charge -4; SMILES Nc1nc2c(ncn2[C@@H]2O[C@H](COP(=O)([O-])OP(=O)([O-])OP(=O)([O-])[O-])[C@@H](O)[C@H]2O)c(=O)[nH]1
Right side:
- dTTP [dTTP(4−)]: CHEBI:37568; formula C10H13N2O14P3, charge -4; SMILES Cc1cn([C@H]2C[C@H](O)[C@@H](COP(=O)([O-])OP(=O)([O-])OP(=O)([O-])[O-])O2)c(=O)[nH]c1=O
- GDP [GDP(3−)]: CHEBI:58189; formula C10H12N5O11P2, charge -3; SMILES Nc1nc2c(ncn2[C@@H]2O[C@H](COP(=O)([O-])OP(=O)([O-])[O-])[C@@H](O)[C@H]2O)c(=O)[nH]1
Reaction SMILES (left to right): CC1=CN([C@H]2C[C@H](O)[C@@H](COP(=O)([O-])OP(=O)([O-])[O-])O2)C(=O)NC1=O.NC1=NC2=C(N=CN2[C@@H]2O[C@H](COP(=O)([O-])OP(=O)([O-])OP(=O)([O-])[O-])[C@@H](O)[C@H]2O)C(=O)N1>>CC1=CN([C@H]2C[C@H](O)[C@@H](COP(=O)([O-])OP(=O)([O-])OP(=O)([O-])[O-])O2)C(=O)NC1=O.NC1=NC2=C(N=CN2[C@@H]2O[C@H](COP(=O)([O-])OP(=O)([O-])[O-])[C@@H](O)[C@H]2O)C(=O)N1
Status: approved, chemically balanced.
Specific form of: a ribonucleoside 5'-diphosphate + GTP = a ribonucleoside 5'-triphosphate + GDP (RHEA:79879)

Enzymes curated in Swiss-Prot (16 proteins, 10 organisms):
- Homo sapiens (Human): AK1, Adenylate kinase isoenzyme 1 (P00568; experimental; PMID:23416111); AK4, Adenylate kinase 4, mitochondrial (P27144; experimental; PMID:23416111); AK9, Adenylate kinase 9 (Q5TCS8; experimental; PMID:23416111)
- Bos taurus (Bovine): AK1, Adenylate kinase isoenzyme 1 (P00570; by similarity); AK4, Adenylate kinase 4, mitochondrial (Q0VCP1; by similarity)
- Cyprinus carpio (Common carp): ak1, Adenylate kinase isoenzyme 1 (P12115; by similarity)
- Gallus gallus (Chicken): AK1, Adenylate kinase isoenzyme 1 (P05081; by similarity)
- Mesocricetus auratus (Golden hamster): Ak1, Adenylate kinase isoenzyme 1 (P86195; by similarity)
- Mus musculus (Mouse): Ak9, Adenylate kinase 9 (G3UYQ4; by similarity); Ak1, Adenylate kinase isoenzyme 1 (Q9R0Y5; by similarity); Ak4, Adenylate kinase 4, mitochondrial (Q9WUR9; by similarity)
- Oryctolagus cuniculus (Rabbit): AK1, Adenylate kinase isoenzyme 1 (P00569; by similarity)
- Pongo abelii (Sumatran orangutan) (Pongo pygmaeus abelii): AK4, Adenylate kinase 4, mitochondrial (Q5R421; by similarity)
- Rattus norvegicus (Rat): Ak1, Adenylate kinase isoenzyme 1 (P39069; by similarity); Ak4, Adenylate kinase 4, mitochondrial (Q9WUS0; by similarity)
- Sus scrofa (Pig): AK1, Adenylate kinase isoenzyme 1 (P00571; by similarity)

Literature: PMID:23416111
